Organism: Homo sapiens
Source: KEGG-PC, pathway

Members (9):
COQ2, COQ3, COQ5, COQ6, COQ7, GOT1, GOT2, HPD, TAT

Category: Ubiquinone and other terpenoid-quinone biosynthesis